Organism: Homo sapiens
Source: PhosphoSitePlus regulatory sites

Modified sites with a known effect (1):
- K185 ubiquitylation: HRYIEVFkSSQEEVR | function: protein degradation | process: carcinogenesis, inhibited; cell motility, inhibited | PMID 29706618

Protein: HNRNPF (heterogeneous nuclear ribonucleoprotein F)
Protein type: RNA splicing; RNA-binding; Spliceosome
UniProt: P52597
